Organism: Escherichia coli K-12 MG1655
Source: RegulonDB 14.5
Location: 771458-774181, forward strand
Promoter sequences: the transcription start is the capital letter

Genes in order:
1. cydA (b0733): cytochrome bd-I subunit 1
2. cydB (b0734): cytochrome bd-I subunit 2

Transcription units:
- cydA, cydB, from promoter cydAp3 (sigma70), start -256 from cydA, sequence gggcatcaaaaagagataaattgttctcgatcaaattggctgaaaggcggtaatttagctAtaaattgatcaccgtcgaaa; activated by ArcA-phosphorylated; repressed by FNR, H-NS. Unrated evidence, PMID 8824175, 23274360, 32385082.
- cydA, cydB, from promoter cydAp4 (sigma70), start -245 from cydA, sequence agagataaattgttctcgatcaaattggctgaaaggcggtaatttagctataaattgatcAccgtcgaaaaatgcaaattt; activated by ArcA-phosphorylated; repressed by FNR, H-NS. Unrated evidence, PMID 8824175, 23274360, 32385082.
- cydA, cydB, from promoter cydAp5 (sigma70), start -90 from cydA, sequence aacatgtttgcaacctttctttacgccgtttttgtgtgcattcacatggtatgatgaaagTgttcaaacaaatttctattg; activated by Cra. Unrated evidence, PMID 8824175, 23274360, 32385082.
- cydA, cydB, from promoter cydAp1 (sigma70), start -288 from cydA, sequence ttgatatttatcaatgtataagtcttggaaatgggcatcaaaaagagataaattgttctcGatcaaattggctgaaaggcg; activated by HypT-[Met-oxidized], ArcA-phosphorylated; repressed by H-NS, FNR. Weak evidence, PMID 2172211, 8824175, 23274360, 32385082.
- cydA, cydB, from promoter cydAp2 (sigma70), start -174 from cydA, sequence atgcaaatttgcttcaacaaaaacctgtttattgtaaggattttgcggcgtaatatatacGtgggatcaatttgagttttt; activated by FNR, ArcA-phosphorylated; repressed by H-NS, FNR. Unrated evidence, PMID 8824175, 23274360, 32385082.

Operon: cydAB
